Organism: Rhizorhabdus wittichii (strain DSM 6014 / CCUG 31198 / JCM 15750 / NBRC 105917 / EY 4224 / RW1) (Sphingomonas wittichii)

Member: Phosphomethylpyrimidine synthase, gene thiC (Swit_3201), UniProt A5VB82, EC 4.1.99.17
  5-amino-1-(5-phospho-beta-D-ribosyl)imidazole + S-adenosyl-L-methionine = 4-amino-2-methyl-5-(phosphooxymethyl)pyrimidine + CO + 5'-deoxyadenosine + formate + L-methionine + 3 H(+) [RHEA:24840]
  Cofactors: [4Fe-4S] cluster
  Function: Catalyzes the synthesis of the hydroxymethylpyrimidine phosphate (HMP-P) moiety of thiamine from aminoimidazole ribotide (AIR) in a radical S-adenosyl-L-methionine (SAM)-dependent reaction.
  Evidence for the pathway: by sequence model

Pathway: thiamine diphosphate biosynthesis (cofactor biosynthesis) in Rhizorhabdus wittichii (strain DSM 6014 / CCUG 31198 / JCM 15750 / NBRC 105917 / EY 4224 / RW1) (Sphingomonas wittichii).
